EC 3.4.23.15: renin (BRENDA) (part 7 of 9)
Reaction: cleavage of Leu-/- bond in angiotensinogen to generate angiotensin I

Specific activity:
- 1 Goldblatt unit: generation of 120000 ng angiotensin I per h; Homo sapiens [Shinagawa 1986]
- 1072 Goldblatt units/mg, 1 Goldblatt unit: generation of 120000 ng angiotensin I per h; Homo sapiens [Egan 1988]
- 1123 Goldblatt units/mg, 1 Goldblatt unit: generation of 120000 ng angiotensin I per h; Homo sapiens [Shinagawa 1986]
- 1675 Goldblatt units/mg, 1 Goldblatt unit: generation of 120000 ng angiotensin I per h; Homo sapiens [Geoghegan 1991]
- 2000 Golblatt units/mg; Homo sapiens [Slater 1981a]
- activity in submandibular gland tissue of wild-type BPN and hypertensive BPH mice; Mus musculus [Uddin 2004]
- bioassay; Mus musculus, Homo sapiens, Sus scrofa [Slater 1981a]
- enzyme activity in lymphangioleiomyomatosis nodules and cells, overview; Homo sapiens [Valencia 2006]
- fluorimetric assay; Mus musculus, Homo sapiens, Sus scrofa [Slater 1981a]
- mass spectrometric methods for evaluation of plasma renin activity applicable for quantitative proteomics, overview; Mus musculus [Elased 2005]
- plasma renin activity, PRA, and active renin concentration, ARC, of healthy persons, hypertensive patients, and patients with aldosterone- and/or cortisol secreting adenomas, overview; Homo sapiens [Unger 2004]
- radioimmunoassy; Mus musculus, Homo sapiens, Sus scrofa [Slater 1981a]
- ratio of plasma aldosterone concentration to plasma renin activity; Homo sapiens [Schwartz 2005]
- renin activity in conscious hindlimb-unloaded rats; Rattus norvegicus [Mueller 2006]
- renin activity in plasma of healthy persons, patients with hypertension and those with additional adrenal adenomas, overview; Homo sapiens [Ferrari 2004]
- renin content and activity in serum and synovial fluid from healthy persons, and from patients with osteoarthritis or rheumatism, overview; Homo sapiens [Cobankara 2005]
- 0.000047 µmol/min/mg (wild type enzyme, at pH 7.5 and 37°C); Mus musculus [Ribeiro 2015]
- 0.000064 µmol/min/mg (enzyme from kidney of TGM (rTon) transgenic mice that express rat tonin, at pH 7.5 and 37°C); Mus musculus [Ribeiro 2015]
- 4.29 µmol/min/mg; Rattus norvegicus [Campbell 1991]
- 818 µmol/min/mg; Homo sapiens [Norman 1991]

Function:
- metabolism (renin is the first rate-limiting enzymatic step in the renin-angiotensin-aldosterone system pathway); Homo sapiens [Ferrario 2010]
- metabolism (renin is the rate-limiting step in angiotensin II generation); Rattus norvegicus [Whaley-Connell 2010]
- physiological function (renin is a key regulator of the renin-angiotensin system which is important for blood pressure and electrolyte regulation. High renin angiotensin system activity results in over-activation of the angiotensin AT1-receptor by its substrate, angiotensin II, leading to increases in blood pressure and direct growth-promoting effects on tissues that result in end-organ damage); Homo sapiens [Kher 2009]
- physiological function (renin-catalyzed conversion of angiotensinogen to angiotensin i is the rate-limiting step in the event cascade that activates the renin-angiotensin system. Renin directly increases the production of the fibrogenic cytokine transforming growth factor beta1 in the kidney); Homo sapiens [Hollenberg 2010]
- physiological function (the intrarenal renin-angiotensin-aldosterone system is activated and plays a critical role in the pathogenesis of chronic kidney disease); Homo sapiens [Mende 2010]
- physiological function (the renin-angiotensin-aldosterone system plays a key role in the regulation of blood volume, blood pressure, and cardiovascular and renal function); Homo sapiens [Sever 2009]

Expression:
- the enzyme exhibits low mRNA expression levels in all stages of pre-adipocyte differentiation with no significant transcriptional increase up to day 21; Felis catus [Riedel 2016]
- there are no significant differences in mRNA abundance between salinities or time for the enzyme gene; Solea senegalensis [Armesto 2015]
- treatment with 16 mg azelnidipine for 4 weeks does not affect plasma renin activity; Homo sapiens [Kondo 2010]
- down-regulated (angiotensin II inhibits renin release from the juxtaglomerular cells in the kidney); Homo sapiens [Sever 2009]
- down-regulated (angiotensin II inhibits the release of renin from the kidney); Homo sapiens [Puig 2009]
- down-regulated (chronic sympatho-inhibition with rilmenidine (2.5 mg/kg/day) reduces basal plasma renin activity); Oryctolagus cuniculus [Burke 2010]
- down-regulated (renin release from juxtaglomerular cells is inhibited by Ca2+ and calcium-dependent phosphodiesterase 1C); Mus musculus [Ortiz-Capisano 2009]
- down-regulated (renin-angiotensin-aldosterone system blockade with angiotensin-converting enzyme inhibitors and/or angiotensin receptor blockers leads to exacerbated renin release through loss of negative-feedback inhibition); Homo sapiens [Ferrario 2010]
- down-regulated (the angiotensin type I receptor 1166C allele in homozygous form is characterized by low plasma renin levels); Homo sapiens [Hannila-Handelberg 2010]
- down-regulated (treatment with 0.05 mg urocortin 2 or 0.05 mg urocortin 2 plus 20 mg furosemide markedly reduces plasma renin activity); Ovis aries [Rademaker 2009]
- up-regulated (20 mg furosemide induces activation of renin); Ovis aries [Rademaker 2009]
- up-regulated (after 5 weeks of renal artery stenosis, plasma renin activity is 3fold greater than in sham-operated rabbits); Oryctolagus cuniculus [Burke 2010]
- up-regulated (diuretics increase plasma renin concentration and plasma renin activity, as volume depletion stimulates the release of renin from the kidney); Homo sapiens [Puig 2009]
- up-regulated (renin inhibitors like aliskiren increase the plasma concentration of renin because they attenuate the negative feedback effect of angiotensin II on renin release); Homo sapiens [Danser 2010]
- up-regulated (renin release from juxtaglomerular cells is stimulated by cAMP); Mus musculus [Ortiz-Capisano 2009]
- up-regulated (there is an increase of renin activity in the kidney of TGM(rTon) mice when compared to control animals); Mus musculus [Ribeiro 2015]
- up-regulated (tubular renin protein is increased by angiotensin II (400 ng/kg/min infusion for 12 days) and angiotensin-converting enzyme inhibitor (lisinopril, 100 mg/l), but not by the combination of angiotensin II plus angiotensin-converting enzyme inhibitor); Mus musculus [Gonzalez-Villalobos 2010]

Localisation:
- subcellular distribution; Rattus norvegicus [Sagnella 1979]
- extracellular; Homo sapiens, Xenopus laevis [Egan 1988, Faust 1987]
- extracellular (active renin is significantly higher in the cell lysate than in culture medium. Inactive prorenin is similar for the intracellular and extracellular compartments. Free active renin is the predominant form found in both cell compartments. Mesangial cells in culture are able to synthesize and translate renin mRNA probably as inactive prorenin which is mostly processed to active renin inside the cells. The cells secrete both forms of the enzyme but at lower level compared with intracellular content); Mus musculus, Rattus norvegicus [Andrade 2002]
- extracellular (plasma); Homo sapiens, Mus musculus [Unger 2004, Elased 2005, Ferrari 2004]
- extracellular (serum and synovial fluid); Homo sapiens [Cobankara 2005]
- intracellular; Xenopus laevis, Rattus norvegicus [Faust 1987, Vidotti 2004]
- intracellular (active renin is significantly higher in the cell lysate than in culture medium. Inactive prorenin is similar for the intracellular and extracellular compartments. Free active renin is the predominant form found in both cell compartments. Mesangial cells in culture are able to synthesize and translate renin mRNA probably as inactive prorenin which is mostly processed to active renin inside the cells. The cells secrete both forms of the enzyme but at lower level compared with intracellular content); Mus musculus, Rattus norvegicus [Andrade 2002]
- membrane (renin granules); Rattus norvegicus [Sagnella 1979]
- secretory granule (renin is stored in secretory granules and is released in response to decreases in renal perfusion pressure, decreases in Cl- in the distal tubule fluid or increased sympathetic nerve stimulation via beta1-adrenoceptors); Homo sapiens [Mende 2010]

Source tissue:
- not in cerebrospinal fluid; Homo sapiens, Rattus norvegicus [Ganong 1984]
- adipocyte; Felis catus [Riedel 2016]
- adrenal gland; Rattus norvegicus, Homo sapiens [Tokita 1995, Kataoka 1995]
- amniotic fluid; Homo sapiens [Ito 1979, Morris 1978]
- blood plasma; Mus musculus, Homo sapiens, Oryctolagus cuniculus, Ovis aries [Elased 2005, Blumenfeld 2008, Tsutamoto 2007, Menard 2006, Yamaguchi 2009, Remen 2009, Xu 2010, Burke 2010, Mende 2010, Rademaker 2009, Puig 2009, Komers 2009, Pinto 2009, Duesing 2009, Tapaninen 2010a, Tapaninen 2010b, Danser 2010, Kher 2009, Hannila-Handelberg 2010, Doulton 2009, Sever 2009, Ferrario 2010, Mueller 2010, Wedatilake 2011, Bystrom 2010]
- blood plasma; further papers [Kondo 2010]
- blood plasma (determination of plasma aldosterone-to-renin ratio thresholds in plasma of healthy persons, patients with hypertension and those with additional adrenal adenomas, overview); Homo sapiens [Ferrari 2004]
- blood plasma (plasma renin activity, PRA, and active renin concentration, ARC, overview); Homo sapiens [Unger 2004]
- blood plasma plasma renin activity is markedly reduced in preeclampsia; Homo sapiens [Velloso 2007]
- brain; Homo sapiens [Ganong 1984, Geoghegan 1991]
- brown adipose tissue; Rattus norvegicus [Shenoy 1997]
- chorion (placental); Homo sapiens [Egan 1988]
- collecting duct; Mus musculus [Gonzalez-Villalobos 2010]
- commercial preparation (from recombinant expression); Homo sapiens [Yuan 2006]
- culture medium (of mesangial cells, active renin is significantly higher in the cell lysate than in culture medium. Inactive prorenin is similar for the intracellular and extracellular compartments. Free active renin is the predominant form found in both cell compartments. Mesangial cells in culture are able to synthesize and translate renin mRNA probably as inactive prorenin which is mostly processed to active renin inside the cells. The cells secrete both forms of the enzyme but at lower level compared with intracellular content); Mus musculus, Rattus norvegicus [Andrade 2002]
- gingiva (renin is present in the vascular endothelium and intensely expressed in the epithelial basal layer of periodontally affected gingival tissue); Rattus norvegicus [Santos 2009]
- gingival fibroblast; Rattus norvegicus [Santos 2009]
- HEK-293-EBNA cell; Homo sapiens [Yan 2019]
- hindlimb (renin activity in conscious hindlimb-unloaded rats compared to untreated rats); Rattus norvegicus [Mueller 2006]
- hypophysis; Sus scrofa [Inagami 1989]
- hypophysis (anterior); Bos taurus [Hirose 1982]
- juxtaglomerular apparatus; Mus musculus, Homo sapiens [Gonzalez-Villalobos 2010, Moutzouri 2010]
- juxtaglomerular cell; Mus musculus, Rattus norvegicus, Homo sapiens [Ortiz-Capisano 2009, Santos 2009, Sever 2009]
- juxtaglomerular tumor cell; Homo sapiens [Galen 1979]
- kidney; Rattus norvegicus, Homo sapiens, Oryctolagus cuniculus, Sus scrofa, Bos taurus, Canis lupus familiaris, Callithrix sp., Mus musculus, Solea senegalensis [Figueiredo 1983, Shinagawa 1986, Tokita 1995, Slater 1981b, Yokosawa 1980, Takaori 1993, Sagnella 1979, Matoba 1978, Dworschack 1978, Inagami 1977, Corvol 1991, Devaux 1976, Newsome 1969, Campbell 1991, Inagami 1989, Valdenaire 1999, Seo 1998, Bukhtiyarov 2007, Gonzalez-Villalobos 2010, Puig 2009, Duesing 2009, Hollenberg 2010, Armesto 2015, Ribeiro 2015]
- kidney (enzymatically inactive prorenin is primarily synthesized in the kidney and accounts for 70% to 90% of the renin in the circulation); Homo sapiens [Ferrario 2010]
- kidney (fetal); Homo sapiens [Sarver 2007]
- kidney (renin is released as an active enzyme in the juxtaglomerular apparatus of the kidney); Homo sapiens [Komers 2009]
- kidney aterial; Homo sapiens [Kataoka 1995]
- LAM cell (lymphangioleiomyomatosis cell); Homo sapiens [Valencia 2006]
- liver; Callithrix sp. [Valdenaire 1999]
- lung; Homo sapiens [Valencia 2006]
- mesangial cell; Rattus norvegicus [Vidotti 2004]
- mesangial cell (active renin is significantly higher in the cell lysate than in culture medium. Inactive prorenin is similar for the intracellular and extracellular compartments. Free active renin is the predominant form found in both cell compartments. Mesangial cells in culture are able to synthesize and translate renin mRNA probably as inactive prorenin which is mostly processed to active renin inside the cells. The cells secrete both forms of the enzyme but at lower level compared with intracellular content); Mus musculus, Rattus norvegicus [Andrade 2002]
- nodule (lymphangioleiomyomatosis nodule, i.e. LAM nodule); Homo sapiens [Valencia 2006]
- oocyte; Xenopus laevis [Faust 1987]
- placenta; Homo sapiens [Kataoka 1995]
- plasma; Homo sapiens [Kim 1986, Takaori 1993, Kataoka 1995]
- podocyte (podocytes express a functional intrinsic renin-angiotensin system characterized by neprilysin, aminopeptidase A, ACE2, and renin activities, which predominantly lead to angiotensin(1-7) and angiotensin(1-9) formation, as well as angiotensin II degradation); Mus musculus [Velez 2007]
- renal collecting tubule; Mus musculus [Gonzalez-Villalobos 2010]
- renal cortex; Mus musculus [Gonzalez-Villalobos 2010]
- renal medulla; Mus musculus [Gonzalez-Villalobos 2010]
- serum; Homo sapiens [Cobankara 2005]
- smooth muscle-like cell; Homo sapiens [Valencia 2006]
- submandibular gland; Mus musculus, Homo sapiens, Sus scrofa [Poe 1983, Dealwis 1994, Poe 1984, Ho 1982, Morton 1982, Slater 1981a, Takii 1982, Cohen 1972, Inagami 1989]
- submandibular gland (enzyme activity is increased in hypertensive mice compared to wild-type mice); Mus musculus [Uddin 2004]
- synovial fluid; Homo sapiens [Cobankara 2005]
- testis; Homo sapiens [Kataoka 1995]
- trophoblast (placental); Homo sapiens [Egan 1988]
- venom; Echis ocellatus [Wilkinson 2017]

References:
[Poe 1983] Poe, M.; Wu, J.K.; Florance, J.R.; Rodkey, J.A.; Bennett, C.D.; Hoogsteen, K. Purification and properties of renin and gamma-renin from the mouse submaxillary gland (1983), J. Biol. Chem., 258, 2209-2216.
[Figueiredo 1983] Figueiredo, A.F.S.; Takii, Y.; Tsuji, H.; Kato, K.; Inagami, T. Rat kidney renin and cathepsin D: purification and comparison of properties (1983), Biochemistry, 22, 5476-5481.
[Egan 1988] Egan, D.A.; Grzegorczyk, V.; Tricarico, K.A.; Rueter, A.; Hollemann, W.H.; Marcotte, P.A. Human placental chorionic renin: Production, purification and characterization (1988), Biochim. Biophys. Acta, 965, 68-75.
[Faust 1987] Faust, P.L.; Chirgwin, J.M.; Kornfeld, S. Renin, a secretory glycoprotein, acquires phosphomannosyl residues (1987), J. Cell Biol., 105, 1947-1955.
[Shinagawa 1986] Shinagawa, T.; Do, Y.S.; Tam, H.; Hsueh, W.A. Complete purification of human renal renin and sequence of the amino terminus (1986), Biochem. Biophys. Res. Commun., 139, 446-454.
[Kim 1986] Kim, S.J.; Hirose, S.; Murakami, K. Purification of human plasma inactive renin by immunoaffinity chromatography on profragment-specific IgG (1986), Biochim. Biophys. Acta, 873, 27-30.
[Dealwis 1994] Dealwis, C.G.; Frazao, C.; Badasso, M.; Cooper, J.B.; Tickle, I.J.; Driessen, H.; Blundell, T.L.; Murakami, K.; Miyazaki, H.; Sueiraz-Diaz, J. X-ray analysis at 2.0 A resolution of mouse submaxillary renin complexed with a dexapeptide inhibitor CH-66, based on the 4-16 fragment of rat angiotensinogen (1994), J. Mol. Biol., 236, 342-360.
[Poe 1984] Poe, M.; Bergstrom, A.R.; Wu, J.K.; Bennett, C.D.; Rodkey, J.A.; Hoogsteen, K. Mouse submaxillary gland renin (1984), J. Biol. Chem., 259, 8358-8362.
[Ganong 1984] Ganong, W.F. The brain renin-angiotensin system (1984), Annu. Rev. Physiol., 46, 17-31.
[Ho 1982] Ho, S.C.; Izumi, H.; Michelakis, A.M. The purification and characterization of multiple forms of mouse submaxillary gland renin (1982), Biochim. Biophys. Acta, 717, 405-413.
[Norman 1991] Norman, J.A.; Hadjilambris, O.; Baska, R.; Sharp, D.Y.; Kumar, R. Stable expression, secretion, and characterization of active human renin in mammalian cells (1991), Mol. Pharmacol., 41, 53-59.
[Hirose 1982] Hirose, S.; Ohsawa, T.; Inagami, T.; Murakami, K. Brain renin from bovine anterior pituitary (1982), J. Biol. Chem., 257, 6316-6321.
[Tokita 1995] Tokita, Y.; Oda, H.; Franco-Saenz, R.; Mulrow, P.J. Role of the tissue renin-angiotensin system in the action of angiotensin-converting enzyme inhibitors (1995), Proc. Soc. Exp. Biol. Med., 208, 391-396.
[Morton 1982] Morton, J.P.; Surcouf, E.; Berthou, J.; Corvol, P.; Foote, S. Crystallizaion of mouse submaxillary gland renin (1982), J. Mol. Biol., 155, 539-540.
[Slater 1981a] Slater, E.E. Renin (1981), Methods Enzymol., 80, 427-442.
[Takii 1982] Takii, Y.; Inagami, T. Purification of a completely inactive renin from hog kidney and identification as renin zymogen (1982), Biochem. Biophys. Res. Commun., 104, 133-140.
[Slater 1981b] Slater, E.E.; Strout, H.V. Pure human renin (1981), J. Biol. Chem., 256, 8164-8171.
[Yokosawa 1980] Yokosawa, H.; Holladay, L.A.; Inagami, T.; Haas, E.; Murakami, K. Human renal renin (1980), J. Biol. Chem., 255, 3498-3502.
[Takaori 1993] Takaori, K.; Kim, S.; Fukamizu, A.; Sagara, M.; Hosoi, M.; Katsuki, M.; Murakami, K.; Yamamoto, K. Biochemical characteristics of human renin expressed in transgenic mice (1993), Clin. Sci., 84, 21-29.
[Sagnella 1979] Sagnella, G.A.; Peart, W.S. Studies on the isolation and properties of renin granules from the rat kidney cortex (1979), Biochem. J., 182, 301-309.
[Geoghegan 1991] Geoghegan, K.F.; Lanzetti, A.J.; Ammirati, M.J.; Danley, D.E.; O'Connor, B.A.; Hobart, P.M. Simple procedure for recovery of crystallizable human recombinant renin from mammalian cell-conditioned medium (1991), Adv. Exp. Med. Biol., 306, 379-381.
[Ito 1979] Ito, T.; Devaux, C.; Gautray, J.P.; Menard, J.; Corvol, P. Physicochemical properties of non-activated and activated renin from human amniotic fluid (1979), Biochim. Biophys. Acta, 569, 202-210.
[Galen 1979] Galen, F.X.; Devaux, C.; Guyenne, T.; Menard, J.; Corvol, P. Multiple forms of human renin (1979), J. Biol. Chem., 254, 4848-4855.
[Matoba 1978] Matoba, T.; Murakami, K.; Inagami, T. Rat renin: Purification and characterization (1978), Biochim. Biophys. Acta, 526, 560-571.
[Morris 1978] Morris, B.J. Properties of the activation by pepsin of inactive renin in human amniotic fluid (1978), Biochim. Biophys. Acta, 527, 86-97.
[Dworschack 1978] Dworschack, R.T.; Printz, M.P. Interaction of kidney renin with aryl-, isoalkyl-, and N-alkyl-substituted sepharose derivatives: Multiplicity of interaction sites (1978), Biochemistry, 17, 2484-2489.
[Inagami 1977] Inagami, T.; Murakami, K. Pure renin (1977), J. Biol. Chem., 252, 2978-2983.
[Corvol 1991] Corvol, P.; Menard, J. Renin purification and cloning (1991), Hypertension, 18, 252-255.
[Devaux 1976] Devaux, C.; M้nard, J.; Sicard, P.; Corvol, P. Partial characterization of hog renin purified by affinity chromatography (1976), Eur. J. Biochem., 64, 621-627.
[Cohen 1972] Cohen, S.; Taylor, J.M.; Murakami, K.; Michelakis, A.M.; Inagami, T. Isolation and characterization of renin-like enzymes from mouse submaxillary glands (1972), Biochemistry, 11, 4286-4293.
[Newsome 1969] Newsome, H.H. Purification of bovine renin (1969), Biochim. Biophys. Acta, 185, 247-250.
[Campbell 1991] Campbell, D.J.; Valentijn, A.J.; Condron, R. Purification and amino-terminal sequence of rat kidney renin: Evidence for a two-chain structure (1991), J. Hypertens., 9, 29-33.
[Inagami 1989] Inagami, T. Structure and function of renin (1989), J. Hypertens., 7, S3-S7.
[Kataoka 1995] Kataoka, K.; Kurokawa, N.; Sawada, M.; Iguchi, K.; Yanaihara, N.; Takahara, S.; Okuyama, A.; Yanaihara, C. Comparative immunochemical characterization of prorenin/renin in human extrarenal tissues and plasma with use of two specific radioummunoassay systems (1995), Biomed. Res., 16, 371-380.
[Valdenaire 1999] Valdenaire, O.; Breu, V.; Giller, T.; Bur, D.; Fischli, W. Cloning and characterization of marmoset renin: Comparison with human renin (1999), J. Cardiovasc. Pharmacol., 34, 893-897.
[Shenoy 1997] Shenoy, U.; Cassis, L. Characterization of renin activity in brown adipose tissue (1997), Am. J. Physiol., 272, 989-999.
[Seo 1998] Seo, S.; Landry, D.W.; Oliver, J.A. Renin inhibits the vasorelaxation induced by nitroso albumin (1998), Biochem. Biophys. Res. Commun., 250, 94-98.
[Andrade 2002] Andrade, A.Q.; Casarini, D.E.; Schor, N.; Boim, M.A. Characterization of renin mRNA expression and enzyme activity in rat and mouse mesangial cells (2002), Braz. J. Med. Biol. Res., 35, 17-24.
[Mueller 2006] Mueller, P.J.; Sullivan, M.J.; Grindstaff, R.R.; Cunningham, J.T.; Hasser, E.M. Regulation of plasma vasopressin and renin activity in conscious hindlimb-unloaded rats (2006), Am. J. Physiol. Regul. Integr. Comp. Physiol., 291, R46-R52.
[Vidotti 2004] Vidotti, D.B.; Casarini, D.E.; Cristovam, P.C.; Leite, C.A.; Schor, N.; Boim, M.A. High glucose concentration stimulates intracellular renin activity and angiotensin II generation in rat mesangial cells (2004), Am. J. Physiol. Renal Physiol., 286, F1039-F1045.
[Valencia 2006] Valencia, J.C.; Pacheco-Rodriguez, G.; Carmona, A.K.; Xavier, J.; Bruneval, P.; Riemenschneider, W.K.; Ikeda, Y.; Yu, Z.X.; Ferrans, V.J.; Moss, J. Tissue-specific renin-angiotensin system in pulmonary lymphangioleiomyomatosis (2006), Am. J. Respir. Cell Mol. Biol., 35, 40-47.
[Uddin 2004] Uddin, M.; Harris-Nelson, N. Renin activity and angiotensin I concentration in genetically selective inbred line of hypertensive mice (2004), Biochem. Biophys. Res. Commun., 316, 842-844.
[Yuan 2006] Yuan, L.; Wu, J.; Aluko, R.E.; Ye, X. Kinetics of renin inhibition by sodium houttuyfonate analogs (2006), Biosci. Biotechnol. Biochem., 70, 2275-2280.
[Schwartz 2005] Schwartz, G.L.; Turner, S.T. Screening for primary aldosteronism in essential hypertension: diagnostic accuracy of the ratio of plasma aldosterone concentration to plasma renin activity (2005), Clin. Chem., 51, 386-394.
[Unger 2004] Unger, N.; Lopez Schmidt, I.; Pitt, C.; Walz, M.K.; Philipp, T.; Mann, K.; Petersenn, S. Comparison of active renin concentration and plasma renin activity for the diagnosis of primary hyperaldosteronism in patients with an adrenal mass (2004), Eur. J. Endocrinol., 150, 517-523.
[Elased 2005] Elased, K.M.; Cool, D.R.; Morris, M. Novel mass spectrometric methods for evaluation of plasma angiotensin converting enzyme 1 and renin activity (2005), Hypertension, 46, 953-959.
[Ferrari 2004] Ferrari, P.; Shaw, S.G.; Nicod, J.; Saner, E.; Nussberger, J. Active renin versus plasma renin activity to define aldosterone-to-renin ratio for primary aldosteronism (2004), J. Hypertens., 22, 377-381.
[Cobankara 2005] Cobankara, V.; Oztuerk, M.A.; Kiraz, S.; Ertenli, I.; Haznedaroglu, I.C.; Pay, S.; Calgueneri, M. Renin and angiotensin-converting enzyme (ACE) as active components of the local synovial renin-angiotensin system in rheumatoid arthritis (2005), Rheumatol. Int., 25, 285-291.
[Blumenfeld 2008] Blumenfeld, J.D. Plasma renin activity for predicting antihypertensive drug efficacy (2008), Am. J. Hypertens., 21, 5-6.
[Velez 2007] Velez, J.C.; Bland, A.M.; Arthur, J.M.; Raymond, J.R.; Janech, M.G. Characterization of renin-angiotensin system enzyme activities in cultured mouse podocytes (2007), Am. J. Physiol. Renal Physiol., 293, F398-F407.
[Sarver 2007] Sarver, R.W.; Peevers, J.; Cody, W.L.; Ciske, F.L.; Dyer, J.; Emerson, S.D.; Hagadorn, J.C.; Holsworth, D.D.; Jalaie, M.; Kaufman, M.; Mastronardi, M.; McConnell, P.; Powell, N.A.; Quin, J.; Van Huis, C.A.; Zhang, E.; Mochalkin, I. Binding thermodynamics of substituted diaminopyrimidine renin inhibitors (2007), Anal. Biochem., 360, 30-40.
[Velloso 2007] Velloso, E.P.; Vieira, R.; Cabral, A.C.; Kalapothakis, E.; Santos, R.A. Reduced plasma levels of angiotensin-(1-7) and renin activity in preeclamptic patients are associated with the angiotensin I- converting enzyme deletion/deletion genotype (2007), Braz. J. Med. Biol. Res., 40, 583-590.
[Tsutamoto 2007] Tsutamoto, T.; Sakai, H.; Tanaka, T.; Fujii, M.; Yamamoto, T.; Wada, A.; Ohnishi, M.; Horie, M. Comparison of active renin concentration and plasma renin activity as a prognostic predictor in patients with heart failure (2007), Circ. J., 71, 915-921.
[Bukhtiyarov 2007] Bukhtiyarov, Y.; Zecher, M.; Panemangalore, R.; Wu, Z.; Bruno, J.G.; Yuan, J.; Xu, Z.; Dillard, L.W.; McGeehan, G.M.; Harrison, R.K.; Scott, B.B. Cloning, characterization and site-directed mutagenesis of canine renin (2007), J. Biochem., 142, 671-680.
[Menard 2006] Menard, J.; Guyene, T.T.; Peyrard, S.; Azizi, M. Conformational changes in prorenin during renin inhibition in vitro and in vivo (2006), J. Hypertens., 24, 529-534.
[Ortiz-Capisano 2009] Ortiz-Capisano, M.C.; Liao, T.D.; Ortiz, P.A.; Beierwaltes, W.H. Calcium-dependent phosphodiesterase 1C inhibits renin release from isolated juxtaglomerular cells (2009), Am. J. Physiol. Regul. Integr. Comp. Physiol., 297, R1469-R1476.
[Gonzalez-Villalobos 2010] Gonzalez-Villalobos, R.A.; Satou, R.; Ohashi, N.; Semprun-Prieto, L.C.; Katsurada, A.; Kim, C.; Upchurch, G.M.; Prieto, M.C.; Kobori, H.; Navar, L.G. Intrarenal mouse renin-angiotensin system during ANG II-induced hypertension and ACE inhibition (2010), Am. J. Physiol. Renal Physiol., 298, F150-F157.
[Whaley-Connell 2010] Whaley-Connell, A.; Nistala, R.; Habibi, J.; Hayden, M.R.; Schneider, R.I.; Johnson, M.S.; Tilmon, R.; Rehmer, N.; Ferrario, C.M.; Sowers, J.R. Comparative effect of direct renin inhibition and AT1R blockade on glomerular filtration barrier injury in the transgenic Ren2 rat (2010), Am. J. Physiol. Renal Physiol., 298, F655-F661.
[Yamaguchi 2009] Yamaguchi, Y.; Menear, K.; Cohen, N.C.; Mah, R.; Cumin, F.; Schnell, C.; Wood, J.M.; Maibaum, J. The P1N-isopropyl motif bearing hydroxyethylene dipeptide isostere analogues of aliskiren are in vitro potent inhibitors of the human aspartyl protease renin (2009), Bioorg. Med. Chem. Lett., 19, 4863-4867.
[Remen 2009] Remen, L.; Bezencon, O.; Richard-Bildstein, S.; Bur, D.; Prade, L.; Corminboeuf, O.; Boss, C.; Grisostomi, C.; Sifferlen, T.; Strickner, P.; Hess, P.; Delahaye, S.; Treiber, A.; Weller, T.; Binkert, C.; Steiner, B.; Fischli, W. New classes of potent and bioavailable human renin inhibitors (2009), Bioorg. Med. Chem. Lett., 19, 6762-6765.
[Xu 2010] Xu, Z.; Cacatian, S.; Yuan, J.; Simpson, R.D.; Jia, L.; Zhao, W.; Tice, C.M.; Flaherty, P.T.; Guo, J.; Ishchenko, A.; Singh, S.B.; Wu, Z.; McKeever, B.M.; Scott, B.B.; Bukhtiyarov, Y.; Berbaum, J.; Mason, J.; Panemangalore, R.; Cappiello, M.G.; Bentley, R.; Doe, C.P.; Harrison, R.K.; McGeehan, G.M.; Dillard, L.W. Optimization of orally bioavailable alkyl amine renin inhibitors (2010), Bioorg. Med. Chem. Lett., 20, 694-699.
[Burke 2010] Burke, S.L.; Evans, R.G.; Head, G.A. Effects of chronic sympatho-inhibition on reflex control of renal blood flow and plasma renin activity in renovascular hypertension (2010), Br. J. Pharmacol., 159, 438-448.
[Mende 2010] Mende, C.W. Application of direct renin inhibition to chronic kidney disease (2010), Cardiovasc. Drugs Ther., 24, 139-149.
[Rademaker 2009] Rademaker, M.T.; Charles, C.J.; Nicholls, M.G.; Richards, A.M. Urocortin 2 inhibits furosemide-induced activation of renin and enhances renal function and diuretic responsiveness in experimental heart failure (2009), Circulation, 2, 532-540.
[Puig 2009] Puig, J.G.; Schunkert, H.; Taylor, A.A.; Boye, S.; Jin, J.; Keefe, D.L. Evaluation of the dose--response relationship of aliskiren, a direct renin inhibitor, in an 8-week, multicenter, randomized, double-blind, parallel-group, placebo-controlled study in adult patients with stage 1 or 2 essential hypertension (2009), Clin. Ther., 31, 2839-2850.
[Komers 2009] Komers, R. What is the role of renin inhibition in the treatment of diabetic kidney disease? (2009), Curr. Diab. Rep., 9, 447-452.
[Pinto 2009] Pinto, R.; Gradman, A.H. Direct renin inhibition: an update (2009), Curr. Hypertens. Rep., 11, 456-462.
[Duesing 2009] Duesing, R.; Sellers, F. ACE inhibitors, angiotensin receptor blockers and direct renin inhibitors in combination: a review of their role after the ONTARGET trial (2009), Curr. Med. Res. Opin., 25, 2287-2301.
[Moutzouri 2010] Moutzouri, E.; Florentin, M.; Elisaf, M.S.; Mikhailidis, D.P.; Liberopoulos, E.N. Aliskiren, a directrenin inhibitor, in clinical practice: a new approach in the treatment of hypertension (2010), Curr. Vasc. Pharmacol., 8, 344-362.
[Tapaninen 2010a] Tapaninen, T.; Neuvonen, P.J.; Niemi, M. Rifampicin reduces the plasma concentrations and the renin-inhibiting effect of aliskiren (2010), Eur. J. Clin. Pharmacol., 66, 497-502.
[Tapaninen 2010b] Tapaninen, T.; Neuvonen, P.J.; Niemi, M. Effect of ABCB1 haplotypes on the pharmacokinetics and renin-inhibiting effect of aliskiren (2010), Eur. J. Clin. Pharmacol., 66, 865-870.
[Danser 2010] Danser, A.H. The increase in renin during renin inhibition: does it result in harmful effects by the (pro)renin receptor? (2010), Hypertens. Res., 33, 4-10.
[Kher 2009] Kher, V. Renin inhibition - benefit beyond hypertension control (2009), J. Assoc. Physicians India, 57, 518-20, 525.
[Hannila-Handelberg 2010] Hannila-Handelberg, T.; Kontula, K.K.; Paukku, K.; Lehtonen, J.Y.; Virtamo, J.; Tikkanen, I.; Hiltunen, T.P. Common genetic variations of the renin-angiotensin-aldosterone system and response to acute angiotensin I-converting enzyme inhibition in essential hypertension (2010), J. Hypertens., 28, 771-779.
[Santos 2009] Santos, C.F.; Akashi, A.E.; Dionisio, T.J.; Sipert, C.R.; Didier, D.N.; Greene, A.S.; Oliveira, S.H.; Pereira, H.J.; Becari, C.; Oliveira, E.B.; Salgado, M.C. Characterization of a local renin-angiotensin system in rat gingival tissue (2009), J. Periodontol., 80, 130-139.
[Doulton 2009] Doulton, T.W.; MacGregor, G.A. Combination renin-angiotensin system blockade with the renin inhibitor aliskiren in hypertension (2009), J. Renin Angiotensin Aldosterone Syst., 10, 185-189.
[Sever 2009] Sever, P.S.; Gradman, A.H.; Azizi, M. Managing cardiovascular and renal risk: the potential of direct renin inhibition (2009), J. Renin Angiotensin Aldosterone Syst., 10, 65-76.
[Ferrario 2010] Ferrario, C.M. Addressing the theoretical and clinical advantages of combination therapy with inhibitors of the renin-angiotensin-aldosterone system: antihypertensive effects and benefits beyond BP control (2010), Life Sci., 86, 289-299.
[Mueller 2010] Mueller, A.; Schweizer, J.; Kirch, W.; Schindler, C.; Schindler, C. [Current status of antihypertensive drug treatment in primary care practice at launch of the new renin inhibitor aliskiren (RASANT)] (2010), Med. Klin., 105, 155-162.
[Hollenberg 2010] Hollenberg, N.K. Direct renin inhibition and the kidney (2010), Nat. Rev. Nephrol., 6, 49-55.
[Wedatilake 2011] Wedatilake, Y.N.; Scanlon, M.J.; Barnes, S.C. The clinical utility of two renin mass methods to detect primary hyperaldosteronism compared with renin activity (2011), Ann. Clin. Biochem., 48, 256-262.
[Bystrom 2010] Bystrom, C.E.; Salameh, W.; Reitz, R.; Clarke, N.J. Plasma renin activity by LC-MS/MS: development of a prototypical clinical assay reveals a subpopulation of human plasma samples with substantial peptidase activity (2010), Clin. Chem., 56, 1561-1569.
[Kondo 2010] Kondo, T.; Goto, R.; Sonoda, K.; Yasuda, T.; Ono, K.; Takaki, Y.; Yatsuda, R.; Miyamura, N.; Araki, E. Plasma renin activity and aldosterone concentration are not altered by the novel calcium channel antagonist, azelnidipine, in hypertensive patients (2010), Intern. Med., 49, 637-643.
[Armesto 2015] Armesto, P.; Cousin, X.; Salas-Leiton, E.; Asensio, E.; Manchado, M.; Infante, C. Molecular characterization and transcriptional regulation of the renin-angiotensin system genes in Senegalese sole (Solea senegalensis Kaup, 1858) differential gene regulation by salinity (2015), Comp. Biochem. Physiol. A, 184, 6-19 .
[Riedel 2016] Riedel, J.; Badewien-Rentzsch, B.; Kohn, B.; Hoeke, L.; Einspanier, R. Characterization of key genes of the renin-angiotensin system in mature feline adipocytes and during invitro adipogenesis (2016), J. Anim. Physiol. Anim. Nutr. (Berl.), 100, 1139-1148 .
[Yan 2019] Yan, Y.; Zhou, A.; Carrell, R.W.; Read, R.J. Structural basis for the specificity of renin-mediated angiotensinogen cleavage (2019), J. Biol. Chem., 294, 2353-2364 .
[Ribeiro 2015] Ribeiro, A.A.; Palomino, Z.; Lima, M.P.; Souza, L.E.; Ferreira, D.S.; Pesquero, J.B.; Irigoyen, M.C.; Pesquero, J.L.; Casarini, D.E. Characterization of the renal renin-angiotensin system in transgenic mice that express rat tonin (2015), J. Renin Angiotensin Aldosterone Syst., 16, 947-955 .
[Wilkinson 2017] Wilkinson, M.C.; Nightingale, D.J.H.; Harrison, R.A.; Wagstaff, S.C. Isolation and characterization of renin-like aspartic-proteases from Echis ocellatus venom (2017), Toxicon, 137, 92-94 .